Organism: Rattus norvegicus
Source: PhosphoSitePlus regulatory sites

Modified sites with a known effect (3):
- T454 phosphorylation: SGPIIIRtPTVGPNG | process: transcription, induced | note: induced by carbon monoxide | PMID 21115498
- K704 acetylation: MRSDHLSkHIKTHQN | domain zf-C2H2 | function: molecular association, regulation | process: apoptosis, induced; transcription, induced | other binding: DNA (induced) | PMID 34504597
- T740 phosphorylation: SEGSGTAtPSALITT | process: transcription, induced | note: induced by carbon monoxide | PMID 21115498

Protein: Sp1 (Sp1 transcription factor)
Protein type: C2H2-type zinc finger protein; DNA-binding; Transcription factor
UniProt: Q01714
